Organism: Homo sapiens

Receptors in cell-cell communication lists:
TNFRSF18 (Tumor necrosis factor receptor superfamily member 18): listed by Kirouac 2010

Ligand: Tumor necrosis factor (ligand) superfamily, member 18 (TNFSF18 / GITRL)